Type: protein
Organism: Homo sapiens

Curated causal relations that act on it:
1. TYRO3 (Tyrosine-protein kinase receptor TYRO3) up-regulates the activity of [this protein] by phosphorylation at Tyr363 (TQEQYELyCEMGSTF), Tyr133 (KEGKERMyEEQSQDR).
  Evidence (PMID 31531847; Homo sapiens): To test whether phosphorylation of Cbl-b at Tyr133 and/or Tyr363 by Tyro3 is important for its ubiquitin ligase function, we examined the ubiquitination of the Cbl-b mutants and Tyro3.
  Evidence (PMID 31531847; Homo sapiens): TAM receptor Tyro3 phosphorylates tyrosine residues 133 and 363 of Cbl-b.
2. Ub:E2 (complex: E2 conjugating enzyme, Ubiquitin) up-regulates the activity of [this protein] by ubiquitination.
  Evidence (PMID 34199813; Homo sapiens): The ubiquitination process is mediated sequentially by three classes of enzymes consisting of a Ub-activating enzyme E1, a Ub-conjugating enzyme E2, and a Ub ligase E3. Ub is first activated by E1 in an adenosine 5′-triphosphate (ATP)-dependent manner t
3. SPRY2 (Protein sprouty homolog 2) down-regulates [this protein] by binding.
  Evidence (PMID 11053437; Homo sapiens): One function of hspry2 in signaling processes downstream of rtks may be to modulate c-cbl physiological function such as that seen with receptor-mediated endocytosis.

Regulated entity: CBLB
Identifier: Q13191
Protein name: E3 ubiquitin-protein ligase CBL-B